2-oxoglutarate dehydrogenase

Organism: Escherichia coli K-12

Subunits:
2-oxoglutarate dehydrogenase E1 component (sucA, UniProt P0AFG3), 12 copies, EC 1.2.4.2. Involved in oxoglutarate dehydrogenase (succinyl-transferring) activity. The 2-oxoglutarate dehydrogenase complex catalyzes the overall conversion of 2-oxoglutarate to succinyl-CoA and CO(2). It contains multiple copies of three enzymatic components:2- oxoglutarate dehydrogenase (E1), dihydrolipoamide succinyltransferase (E2) and lipoamide dehydrogenase (E3).
Dihydrolipoyllysine-residue succinyltransferase component of 2-oxoglutarate dehydrogenase complex (sucB, UniProt P0AFG6), 24 copies, EC 2.3.1.61. Involved in transferase activity, transferring acyl groups. The 2-oxoglutarate dehydrogenase complex catalyzes the overall conversion of 2-oxoglutarate to succinyl-CoA and CO(2). It contains multiple copies of three enzymatic components:2- oxoglutarate dehydrogenase (E1), dihydrolipoamide succinyltransferase (E2) and lipoamide dehydrogenase (E3).
lipoamide dehydrogenase (lpd, UniProt P0A9P0), 2 copies

Reactions catalysed:
Oxoglutaric acid + NAD + Coenzyme A => NADH + Carbon dioxide + Succinyl-CoA